Candidate Homo sapiens genes, from OCR of the figure and alias matching: DLX3, TDO2, IDO1, KYAT3, KYAT1, KATNB1, F11R, TSTD1, KMO, HAAO, QPRT

Caption: The kynurenine pathway of tryptophan degradation. Enzymes are indicated in Italics.
Paper: DYSFUNCTIONAL KYNURENINE PATHWAY METABOLISM IN THE R6/2 MOUSE MODEL OF HUNTINGTON’S DISEASE. Korrapati V. Sathyasaikumar, et al. J Neurochem. ;113(6):1416-1425. PMC3721540, F1
Pathway figure: The kynurenine pathway of tryptophan degradation
